5-nitro-2-(3-phenylpropylamino)benzoic acid
Oryctolagus cuniculus, Comparative Toxicogenomics Database, MeSH C058176

Interactions in context:
- 5-nitro-2-(3-phenylpropylamino)benzoic acid inhibits the reaction [Doxorubicin results in increased activity of CASP3 protein] (PMID 15482374)
